ModelSEED biochemistry: compounds

Dicyclohexylamine (cpd10384): formula C12H24N, charge 1, mass 182.0; SMILES C1CCC([NH2+]C2CCCCC2)CC1; InChIKey XBPCUCUWBYBCDP-UHFFFAOYSA-O; synonyms N-Cyclohexylcyclohexanamine; KEGG C14686; MetaCyc CPD0-1376
2-Ethoxyethanol (cpd10385): formula C4H10O2, charge 0, mass 90.0; SMILES CCOCCO; InChIKey ZNQVEEAIQZEUHB-UHFFFAOYSA-N; KEGG C14687
2,2'-Dichlorethyl ether (cpd10386): formula C4H8Cl2O, charge 0, mass 142.0; SMILES ClCCOCCCl; InChIKey ZNSMNVMLTJELDZ-UHFFFAOYSA-N; synonyms 1,5-Dichloro-3-oxapentane; Bis(2-chloroethyl)ether; KEGG C14688
2,2'-Oxydiethanol (cpd10387): formula C4H10O3, charge 0, mass 106.0; SMILES OCCOCCO; InChIKey MTHSVFCYNBDYFN-UHFFFAOYSA-N; synonyms 1,5-Dihydroxy-3-oxapentane; Diethylene glycol; KEGG C14689
Tetraethylenepentamine (cpd10388): formula C8H26N5, charge 3, mass 192.0; SMILES [NH3+]CCNCC[NH2+]CCNCC[NH3+]; InChIKey FAGUFWYHJQFNRV-UHFFFAOYSA-Q; synonyms 1,11-Diamino-3,6,9-triazaundecane; KEGG C14690
Triethylamine (cpd10389): formula C6H16N, charge 1, mass 102.0; SMILES CC[NH+](CC)CC; InChIKey ZMANZCXQSJIPKH-UHFFFAOYSA-O; synonyms N,N-Diethylethanamine; N,N-diethylethanamine; KEGG C14691; MetaCyc TRIETHYLAMINE; reaction: NADPH + O2 + Triethylamine => H2O + NADP + N,N-diethylethanamine oxide (rxn44758)
Chlorodibromomethane (cpd10390): formula CHBr2Cl, charge 0, mass 208.0; SMILES ClC(Br)Br; InChIKey GATVIKZLVQHOMN-UHFFFAOYSA-N; synonyms Dibromochloromethane; KEGG C14692
BHT (cpd10391): formula C15H24O, charge 0, mass 220.0; SMILES Cc1cc(C(C)(C)C)c(O)c(C(C)(C)C)c1; InChIKey NLZUEZXRPGMBCV-UHFFFAOYSA-N; synonyms 2,6-bis-(1,1-dimethylethyl)-4-methylphenol; 2,6-Bis(1,1-dimethylethyl)-4-methylphenol; 2,6-Di-t-butyl-4-methylphenol; 2,6-Di-tert-butyl-p-cresol; Butylated hydroxytoluene; Butylhydroxytoluene; KEGG C14693; MetaCyc CPD-18942; reaction: NADPH + Butachlor <=> NADP + H+ + Phthalate + BHT + UNKNOWN (rxn47507)
Neozone (cpd10392): formula C16H13N, charge 0, mass 219.0; SMILES c1ccc(Nc2ccc3ccccc3c2)cc1; InChIKey KEQFTVQCIQJIQW-UHFFFAOYSA-N; synonyms 2-Phenylaminonaphthalene; N-Phenyl-2-naphthylamine; KEGG C14694
Triglycollamic acid (cpd10393): formula C6H7NO6, charge -2, mass 188.0; SMILES O=C([O-])C[NH+](CC(=O)[O-])CC(=O)[O-]; InChIKey MGFYIUFZLHCRTH-UHFFFAOYSA-L; synonyms 2,2',2''-nitrilotriacetate; Nitrilotriacetate; Nitrilotriacetic acid; nitrilotriacetate; nitrilotriacetic acid; nitrilotriacetic acid ion(3-); nta(3-); triglycine; KEGG C14695; MetaCyc CPD-10188; ChEBI 25548; reaction: O2 + FMNH2 + Triglycollamic acid => H2O + Glyoxalate + FMN + Iminodiacetate (rxn16639)
p-Isoamylphenol (cpd10395): formula C11H16O, charge 0, mass 164.0; SMILES CC(C)CCc1ccc(O)cc1; InChIKey YSNKZJBCZRIRQO-UHFFFAOYSA-N; synonyms 4-Isopentylphenol; KEGG C14697
p-Heptylphenol (cpd10396): formula C13H20O, charge 0, mass 192.0; SMILES CCCCCCCc1ccc(O)cc1; InChIKey KNDDEFBFJLKPFE-UHFFFAOYSA-N; synonyms 4-n-Heptylphenol; p-Hydroxyheptylbenzene; KEGG C14698
1-Hydroxychlordene (cpd10397): formula C10H6Cl6O, charge 0, mass 352.0; SMILES OC1C=CC2C1C1(Cl)C(Cl)=C(Cl)C2(Cl)C1(Cl)Cl; InChIKey YQWCIPIEEBVRNY-UHFFFAOYSA-N; synonyms Chlordene hydroxide; KEGG C14699
Ethoxyflurane (cpd10398): formula C4H6ClF3O, charge 0, mass 162.0; SMILES CCOC(F)(F)C(F)Cl; InChIKey WOKICPFFJCXEDW-UHFFFAOYSA-N; synonyms 2-Chloro-1,1,2-trifluoroethyl ethyl ether; KEGG C14700
Paraquat (cpd10399): formula C12H14N2, charge 2, mass 186.0; SMILES C[n+]1ccc(-c2cc[n+](C)cc2)cc1; InChIKey INFDPOAKFNIJBF-UHFFFAOYSA-N; synonyms 1,1'-Dimethyl-4,4'-bipyridinium; 1,1'-dimethyl-[4,4'-bipyridin]-1,1'-diium; esgram; gramoxone; methyl viologen; KEGG C14701; MetaCyc CPD0-2336
o-Dinitrobenzene (cpd10400): formula C6H4N2O4, charge 0, mass 168.0; SMILES O=[N+]([O-])c1ccccc1[N+](=O)[O-]; InChIKey IZUKQUVSCNEFMJ-UHFFFAOYSA-N; synonyms 1,2-Dinitrobenzene; KEGG C14702
1,8-Dimethylnaphthalene (cpd10401): formula C12H12, charge 0, mass 156.0; SMILES Cc1cccc2cccc(C)c12; InChIKey XAABPYINPXYOLM-UHFFFAOYSA-N; KEGG C14703
Dimethylnitrosamine (cpd10402): formula C2H6N2O, charge 0, mass 74.0; SMILES CN(C)N=O; InChIKey UMFJAHHVKNCGLG-UHFFFAOYSA-N; synonyms N-nitrosodimethylamine; N-Nitrosodimethylamine; KEGG C14704; MetaCyc CPD-18996; reaction: Formaldehyde + Methanamine + NO => H2O + Dimethylnitrosamine (rxn47276)
1,1,1,2-Tetrachloroethane (cpd10403): formula C2H2Cl4, charge 0, mass 166.0; SMILES ClCC(Cl)(Cl)Cl; InChIKey QVLAWKAXOMEXPM-UHFFFAOYSA-N; KEGG C14705; MetaCyc 1112-TETRACHLOROETHANE
DES (cpd10404): formula C4H10O4S, charge 0, mass 154.0; SMILES CCOS(=O)(=O)OCC; InChIKey DENRZWYUOJLTMF-UHFFFAOYSA-N; synonyms Diethyl sulfate; KEGG C14706
Bromoform (cpd10405): formula CHBr3, charge 0, mass 253.0; SMILES BrC(Br)Br; InChIKey DIKBFYAXUHHXCS-UHFFFAOYSA-N; synonyms Tribromomethane; KEGG C14707
Bromodichloromethane (cpd10406): formula CHBrCl2, charge 0, mass 163.0; SMILES ClC(Cl)Br; InChIKey FMWLUWPQPKEARP-UHFFFAOYSA-N; KEGG C14708
tert-Butyl benzoate (cpd10407): formula C11H14O2, charge 0, mass 178.0; SMILES CC(C)(C)OC(=O)c1ccccc1; InChIKey LYDRKKWPKKEMNZ-UHFFFAOYSA-N; synonyms 1,1-Dimethylethyl benzoate; KEGG C14709
Nickel chloride (cpd10409): formula Cl2Ni, charge 0, mass 129.0; SMILES [Cl-].[Cl-].[Ni+2]; InChIKey QMMRZOWCJAIUJA-UHFFFAOYSA-L; synonyms NiCl2; Nickel(II) chloride; dichloronickel; KEGG C14711
2,5-DCA (cpd10410): formula C6H5Cl2N, charge 0, mass 161.0; SMILES Nc1cc(Cl)ccc1Cl; InChIKey AVYGCQXNNJPXSS-UHFFFAOYSA-N; synonyms 1-Amino-2,5-dichlorobenzene; 2,5-Dichloroaniline; KEGG C14712
2,4-Dinitroaniline (cpd10411): formula C6H5N3O4, charge 0, mass 183.0; SMILES Nc1ccc([N+](=O)[O-])cc1[N+](=O)[O-]; InChIKey LXQOQPGNCGEELI-UHFFFAOYSA-N; synonyms 1-Amino-2,4-dinitrobenzene; KEGG C14713
m,p'-DDD (cpd10412): formula C14H10Cl4, charge 0, mass 318.0; SMILES Clc1ccc(C(c2cccc(Cl)c2)C(Cl)Cl)cc1; InChIKey SMFZKOLFXRQOIX-UHFFFAOYSA-N; synonyms 2-(m-Chlorophenyl)-2-(p-chlorophenyl)-1,1-dichloroethane; KEGG C14714
Chloroxylenol (cpd10413): formula C8H9ClO, charge 0, mass 156.0; SMILES Cc1cc(O)cc(C)c1Cl; InChIKey OSDLLIBGSJNGJE-UHFFFAOYSA-N; synonyms 4-Chloro-3,5-dimethylphenol; KEGG C14715
2-Ethylhexyl-4-hydroxybenzoate (cpd10414): formula C15H22O3, charge 0, mass 250.0; SMILES CCCCC(CC)COC(=O)c1ccc(O)cc1; InChIKey VTIMKVIDORQQFA-UHFFFAOYSA-N; KEGG C14716
Heptylparaben (cpd10416): formula C14H20O3, charge 0, mass 236.0; SMILES CCCCCCCOC(=O)c1ccc(O)cc1; InChIKey ZTJORNVITHUQJA-UHFFFAOYSA-N; synonyms Heptyl p-hydroxybenzoate; KEGG C14718
Methallenestrilphenol (cpd10417): formula C17H19O3, charge -1, mass 271.0; SMILES CCC(c1ccc2cc(O)ccc2c1)C(C)(C)C(=O)[O-]; InChIKey OKLBSPJQRWHBMY-UHFFFAOYSA-M; synonyms N-3-(6-Hydroxy-2-naphthyl)-2,2-dimethylpentanoic acid; alpha,alpha-Dimethyl-beta-ethylallenolic acid; beta-Ethyl-6-hydroxy-alpha,alpha-dimethyl-2-naphthalenepropanoic acid; KEGG C14719
4-Ethyl-7-hydroxy-3-(p-methoxyphenyl)coumarin (cpd10418): formula C18H16O4, charge 0, mass 296.0; SMILES CCc1c(-c2ccc(OC)cc2)c(=O)oc2cc(O)ccc12; InChIKey OFVOGSOIXOYRRC-UHFFFAOYSA-N; KEGG C14720
2,2',3,3',4',5,5'-heptachloro-4-biphenylol (cpd10424): formula C12H2Cl7O, charge -1, mass 407.0; SMILES [O-]c1c(Cl)cc(-c2cc(Cl)c(Cl)c(Cl)c2Cl)c(Cl)c1Cl; InChIKey NMAGXCAAKZMNOI-UHFFFAOYSA-M; KEGG C14726
2,2',3,3',4',5-Hexachloro-4-biphenylol (cpd10426): formula C12H3Cl6O, charge -1, mass 373.0; SMILES [O-]c1c(Cl)cc(-c2ccc(Cl)c(Cl)c2Cl)c(Cl)c1Cl; InChIKey GBRSRHQBVBUJCF-UHFFFAOYSA-M; KEGG C14728
2,2',3,4',5,5'-Hexachloro-4-biphenylol (cpd10428): formula C12H3Cl6O, charge -1, mass 373.0; SMILES [O-]c1c(Cl)cc(-c2cc(Cl)c(Cl)cc2Cl)c(Cl)c1Cl; InChIKey KVRQWFNZIYFJRU-UHFFFAOYSA-M; KEGG C14730
16alpha-Bromo-17beta-estradiol (cpd10429): formula C18H23BrO2, charge 0, mass 351.0; SMILES C[C@]12CC[C@@H]3c4ccc(O)cc4CC[C@H]3[C@@H]1C[C@@H](Br)[C@@H]2O; InChIKey ICCJJRSEGGYXMX-ZXXIGWHRSA-N; synonyms 16alpha-Bromo-1,3,5(10)-estratriene-3,17beta-diol; KEGG C14731
2',3',4',5'-Tetrachloro-3-biphenylol (cpd10431): formula C12H6Cl4O, charge 0, mass 306.0; SMILES Oc1cccc(-c2cc(Cl)c(Cl)c(Cl)c2Cl)c1; InChIKey FNSUIQQZIUKGPW-UHFFFAOYSA-N; synonyms 2',3',4',5'-Tetrachloro-3-hydroxybiphenyl; KEGG C14733
2',5'-Dichloro-3-biphenylol (cpd10432): formula C12H8Cl2O, charge 0, mass 238.0; SMILES Oc1cccc(-c2cc(Cl)ccc2Cl)c1; InChIKey MRRLNQOPCMALNK-UHFFFAOYSA-N; synonyms 2',5'-Dichloro-3-hydroxybiphenyl; KEGG C14734
2',5'-Dichloro-2-biphenylol (cpd10433): formula C12H8Cl2O, charge 0, mass 238.0; SMILES Oc1ccccc1-c1cc(Cl)ccc1Cl; InChIKey LKDWVOYFEVHMEJ-UHFFFAOYSA-N; synonyms 2',5'-Dichloro-2-hydroxybiphenyl; KEGG C14736
3,4',5-Trichloro-4-biphenylol (cpd10434): formula C12H6Cl3O, charge -1, mass 271.0; SMILES [O-]c1c(Cl)cc(-c2ccc(Cl)cc2)cc1Cl; InChIKey OICMUGIRBDYVOV-UHFFFAOYSA-M; synonyms 4,3',5'-Trichloro-4'-biphenol; KEGG C14737
Indanestrol (cpd10435): formula C18H20O2, charge 0, mass 268.0; SMILES CCC1c2ccc(O)cc2C(C)C1c1ccc(O)cc1; InChIKey UVOBXMBJOYYZST-UHFFFAOYSA-N; KEGG C14738
alpha,alpha'-Diethyl-3,4,3',4'-stilbenetetraol (cpd10436): formula C18H20O4, charge 0, mass 300.0; SMILES CC/C(=C(/CC)c1ccc(O)c(O)c1)c1ccc(O)c(O)c1; InChIKey BMZDNFTWCWJBFC-BUHFOSPRSA-N; synonyms 3,4,3',4'-Tetrahydroxy-alpha,alpha'-diethylstilbene; KEGG C14739
alpha,alpha'-Diethyl-3,4,4'-stilbenetriol (cpd10437): formula C18H20O3, charge 0, mass 284.0; SMILES CC/C(=C(/CC)c1ccc(O)c(O)c1)c1ccc(O)cc1; InChIKey MOVGOKPAVPTKIV-FOCLMDBBSA-N; synonyms (E)-4-[1-Ethyl-2-(4-hydroxyphenyl)-1-butenyl]-1,2-benzenediol; 3,4,4'-Trihydroxy-alpha,alpha'-diethylstilbene; KEGG C14740
o-Cymen-5y-ol (cpd10438): formula C10H14O, charge 0, mass 150.0; SMILES Cc1cc(O)ccc1C(C)C; InChIKey IJALWSVNUBBQRA-UHFFFAOYSA-N; synonyms 4-Isopropyl-3-methylphenol; 4-Isopropyl-m-cresol; KEGG C14741
N-Nitrosodiphenylamine (cpd10439): formula C12H10N2O, charge 0, mass 198.0; SMILES O=NN(c1ccccc1)c1ccccc1; InChIKey UBUCNCOMADRQHX-UHFFFAOYSA-N; KEGG C14742
Isophorone (cpd10440): formula C9H14O, charge 0, mass 138.0; SMILES CC1=CC(=O)CC(C)(C)C1; InChIKey HJOVHMDZYOCNQW-UHFFFAOYSA-N; synonyms 1,1,3-Trimethyl-3-cyclohexene-5-one; KEGG C14743
Dacthal (cpd10441): formula C10H6Cl4O4, charge 0, mass 330.0; SMILES COC(=O)c1c(Cl)c(Cl)c(C(=O)OC)c(Cl)c1Cl; InChIKey NPOJQCVWMSKXDN-UHFFFAOYSA-N; synonyms Chlorthal-dimethyl; Dimethyl 2,3,5,6-tetrachloroterephthalate; KEGG C14744
Zindoxifene (cpd10442): formula C21H21NO4, charge 0, mass 351.0; SMILES CCn1c(-c2ccc(OC(C)=O)cc2)c(C)c2cc(OC(C)=O)ccc21; InChIKey KSZGVNZSUJHOJA-UHFFFAOYSA-N; KEGG C14745
Chlordimeform (cpd10443): formula C10H14ClN2, charge 1, mass 196.0; SMILES Cc1cc(Cl)ccc1/[NH+]=C/N(C)C; InChIKey STUSTWKEFDQFFZ-KPKJPENVSA-O; synonyms Chlorphenamidine; N'-(4-Chloro-2-methylphenyl)-N,N-dimethylformamidine; KEGG C14746
2,2'-Bisphenol F (cpd10444): formula C13H12O2, charge 0, mass 200.0; SMILES Oc1ccccc1Cc1ccccc1O; InChIKey MQCPOLNSJCWPGT-UHFFFAOYSA-N; synonyms Bis(2-hydroxyphenyl)methane; KEGG C14747
19(S)-HETE (cpd10446): formula C20H31O3, charge -1, mass 319.0; SMILES C[C@H](O)CCC/C=C\C/C=C\C/C=C\C/C=C\CCCC(=O)[O-]; InChIKey XFUXZHQUWPFWPR-DZBJBCEBSA-M; synonyms (19S)-Hydroxy arachidonic acid; (19S)-Hydroxyeicosatetraenoic acid; (19S)-Hydroxyicosatetraenoic acid; (19S)-hydroxyarachidonate; (5Z,8Z,11Z,14Z,19S)-16-hydroxyeicosa-5,8,11,14-tetraenoate; (5Z,8Z,11Z,14Z,19S)-19-hydroxyicosa-5,8,11,14-tetraenoate; 19(S)-hydroxy-(5Z,8Z,11Z,14Z)-eicosatetraenoate; KEGG C14749; MetaCyc CPD-24581; reaction: NADPH + O2 + H+ + Arachidonate => H2O + NADP + 19(S)-HETE (rxn04852)
trans-Zearalenol (cpd10447): formula C18H24O5, charge 0, mass 320.0; SMILES C[C@H]1CCC[C@H](O)CCC/C=C/c2cc(O)cc(O)c2C(=O)O1; InChIKey FPQFYIAXQDXNOR-QDKLYSGJSA-N; synonyms alpha-Zearalenol; alpha-zearalenol; KEGG C14750; MetaCyc CPD-24338
beta-Zearalenol (cpd10448): formula C18H24O5, charge 0, mass 320.0; SMILES C[C@H]1CCC[C@@H](O)CCC/C=C/c2cc(O)cc(O)c2C(=O)O1; InChIKey FPQFYIAXQDXNOR-PMRAARRBSA-N; synonyms beta-trans-Zearalenol; beta-trans-zearalenol; KEGG C14751; MetaCyc CPD-24339